isoproturon
Rattus norvegicus, Comparative Toxicogenomics Database, MeSH C028904

Interactions in context:
- [Hexachlorocyclohexane co-treated with isoproturon] results in decreased activity of ALPL protein (PMID 11180283)
- [Hexachlorocyclohexane co-treated with isoproturon] results in increased expression of ALPL protein (PMID 11180283)
- [Hexachlorocyclohexane co-treated with isoproturon] results in increased activity of GPT protein (PMID 11180283)
